Reaction: Na(+) [side 1] + tetraphenylphosphonium [side 2] = Na(+) [side 2] + tetraphenylphosphonium [side 1]
Mass and charge balanced. Transport between compartments.
Compounds:
- Na(+) (MNXM27; chebi:29101), Na, charge 1, SMILES [Na+]
- tetraphenylphosphonium (MNXM84011; chebi:44880), C24H20P, charge 1, SMILES C1=CC=C([P+](C2=CC=CC=C2)(C2=CC=CC=C2)C2=CC=CC=C2)C=C1

The same reaction in each source database:
- MetaCyc: tetraphenylphosphonium [inside] + Na+ [outside] <=> tetraphenylphosphonium [outside] + Na+ [inside]
- ModelSEED: Na+ [outside] + Tetraphenylphosphonium [inside] = Na+ [inside] + Tetraphenylphosphonium [outside]

Names: tetraphenylphosphonium:Na+ antiport

Source identifiers: MetaCyc TRANS-RXN-348, ModelSEED rxn44031
MetaNetX MNXR185494
